EC 7.2.2.3: P-type Na+ transporter (BRENDA) (part 2 of 3)
Reaction: ATP + H2O + n Na+[side 1] = ADP + phosphate + n Na+[side 2]

IC50:
- 0.000001 mM for (3beta,22alpha,25R)-spirostan-3-yl O-D-apio-beta-D-furanosyl-(1-2)-O-[6-deoxy-alpha-L-mannopyranosyl-(1-4)]-beta-D-glucopyranoside (obtained by extrapolation of half maximal inhibition); Sus scrofa [de Souza 2008]
- 0.00001 mM for (3beta,22alpha,25R)-26-(beta-D-glucopyranosyloxy)-2-methoxyfurost-5-en-3-yl O-D-apio-beta-D-furanosyl-(1-2)-O-[6-deoxy-alpha-L-mannopyranosyl-(1-4)]-beta-D-glucopyranoside (obtained by extrapolation of half maximal inhibition); Sus scrofa [de Souza 2008]
- 0.0001 mM for ceramide (pH 7.4, 37°C); Sus scrofa [Cabral 2010]
- 0.0001 mM for sodium orthovanadate; Leishmania amazonensis [de Almeida-Amaral 2008]
- 0.0091 mM for vanadate (pH and temperature not specified in the publication); Cavia porcellus [Rocafull 2011]
- 0.044 mM for miltefosine; Trypanosoma cruzi [Saraiva 2009]
- 0.053 mM for [(dihydroindenyl)oxy]acetic acid; Canis lupus familiaris [Fujii 2007]
- 0.095 mM for [(dihydroindenyl)oxy]acetic acid (endogenous Na+,K+-ATPase); Sus scrofa [Fujii 2007]
- 0.22 mM for Furosemide (in homogenate of clone CL14); Trypanosoma cruzi [Saraiva 2009]
- 0.27 mM for Furosemide; Leishmania amazonensis [de Almeida-Amaral 2008]
- 0.5 mM for Furosemide (pH and temperature not specified in the publication); Cavia porcellus [Rocafull 2011]
- 12.3 mM for cipargamin (wild type enzyme, at pH 7.2, temperature not specified in the publication); Plasmodium falciparum [Rosling 2018]
- 21.1 mM for cipargamin (mutant enzyme T418N, at pH 7.2, temperature not specified in the publication); Plasmodium falciparum [Rosling 2018]
- 32.5 mM for cipargamin (mutant enzyme T418N/P990R, at pH 7.2, temperature not specified in the publication); Plasmodium falciparum [Rosling 2018]

KM:
- EC50 of 0.00072 mM, 0.00107 mM and 0.0008 mM for Y895C, Y895F and Y895W mutants, respectively, with ATP as substrate. EC50 of 1.44 mM, 1.36 mM and 1.87 mM for Y895C, Y895F and Y895W mutants, respectively, with Na+ as substrate. EC50 of 3.74 mM, 1.75 mM and 2.78 mM for Y895C, Y895F and Y895W mutants, respectively, with K+ as substrate; Ovis aries [Becker 2004]
- Michaelis-Menten kinetics; Rattus norvegicus [Queiroz-Madeira 2010]
- 0.0005-0.0015 mM for K+ (pH 6.0, approximately); Ustilago maydis [Benito 2004]
- 0.0005-0.0015 mM for Na+ (pH 6.0, approximately); Ustilago maydis [Benito 2004]
- 0.02 mM for Na+/in (wild type enzyme, pH and temperature not specified in the publication); Enterococcus hirae [Kawano-Kawada 2011]
- 0.029 mM for ATP (wild type enzyme, in the presence of Na+, pH and temperature not specified in the publication); Enterococcus hirae [Kawano-Kawada 2011]
- 0.04 mM for ATP (wild type enzyme, in the presence of Li+, pH and temperature not specified in the publication); Enterococcus hirae [Kawano-Kawada 2011]
- 0.06 mM for Li+/in (wild type enzyme, pH and temperature not specified in the publication); Enterococcus hirae [Kawano-Kawada 2011]
- 0.067 mM for ATP (mutant enzyme E139D, in the presence of Li+, pH and temperature not specified in the publication); Enterococcus hirae [Kawano-Kawada 2011]
- 0.1 mM for ATP (mutant enzyme E139D, in the presence of Na+, pH and temperature not specified in the publication); Enterococcus hirae [Kawano-Kawada 2011]
- 0.1 mM for Na+ (pH 6.0, approximately); Ustilago maydis [Benito 2004]
- 0.23 mM for ATP (at pH 7.2, temperature not specified in the publication); Plasmodium falciparum [Rosling 2018]
- 1.2 mM for ATP (apparent value, at pH 7.6, temperature not specified in the publication); Aphanothece halophytica [Soontharapirakkul 2010]
- 1.66 mM for ATP; Aphanothece halophytica [Wiangnon 2007]
- 16.1 mM for Na+[side 1] (at pH 7.2, temperature not specified in the publication); Plasmodium falciparum [Rosling 2018]
- 2 mM for Na+/in (apparent value, at pH 7.6, temperature not specified in the publication); Aphanothece halophytica [Soontharapirakkul 2010]
- 25 mM for Na+; Aphanothece halophytica [Wiangnon 2007]
- 3-3.2 mM for Na+ (in the presence of 0.00001 mM (3beta,22alpha,25R)-spirostan-3-yl O-D-apio-beta-D-furanosyl-(1-2)-O-[6-deoxy-alpha-L-mannopyranosyl-(1-4)]-beta-D-glucopyranoside); Sus scrofa [de Souza 2008]
- 5.8 mM for Na+; Sus scrofa [de Souza 2008]
- 56.7 mM for Na+ (in the presence of 0.00001 mM (3beta,22alpha,25R)-26-(beta-D-glucopyranosyloxy)-2-methoxyfurost-5-en-3-yl O-D-apio-beta-D-furanosyl-(1-2)-O-[6-deoxy-alpha-L-mannopyranosyl-(1-4)]-beta-D-glucopyranoside); Sus scrofa [de Souza 2008]

Specific activity:
- 0.0000046 µmol/min/mg (enzyme in isolated basolateral membranes of kidney proximal tubules, in presence of urodilatin or atrial natriuretic peptide, pH 7.0, temperature not specified in the publication); Sus scrofa [Vives 2010]
- 0.0000084 µmol/min/mg (enzyme in isolated basolateral membranes of kidney proximal tubules, pH 7.0, temperature not specified in the publication); Sus scrofa [Vives 2010]
- 0.00325 µmol/min/mg (ATPase activity in homogenate, hydrolysis of ATP, without ouabain, control); Leishmania amazonensis [de Almeida-Amaral 2008]
- 0.00336 µmol/min/mg (ATPase activity in homogenate, hydrolysis of ATP, with 1 mM ouabain, control); Leishmania amazonensis [de Almeida-Amaral 2008]
- 0.00734 µmol/min/mg (ATPase activity in homogenate, hydrolysis of ATP, with 1 mM ouabain, control, 10 mM MgCl2); Leishmania amazonensis [de Almeida-Amaral 2008]
- 0.00741 µmol/min/mg (ATPase activity in homogenate, hydrolysis of ATP, without ouabain, control, 10 mM MgCl2); Leishmania amazonensis [de Almeida-Amaral 2008]
- 0.0076 µmol/min/mg (Y895W mutant, 37ºC); Ovis aries [Becker 2004]
- 0.00808 µmol/min/mg (ATPase activity in homogenate, hydrolysis of ATP, with 1 mM ouabain, control, 10 mM MgCl2, 120 mM NaCl); Leishmania amazonensis [de Almeida-Amaral 2008]
- 0.00813 µmol/min/mg (ATPase activity in homogenate, hydrolysis of ATP, without ouabain, control, 10 mM MgCl2, 120 mM NaCl); Leishmania amazonensis [de Almeida-Amaral 2008]
- 0.00818 µmol/min/mg (ATPase activity in homogenate, hydrolysis of ATP, with 1 mM ouabain, control, 10 mM MgCl2, 120 mM NaCl, 30 mM KCl); Leishmania amazonensis [de Almeida-Amaral 2008]
- 0.00907 µmol/min/mg (ATPase activity in homogenate, hydrolysis of ATP, without ouabain, control, 10 mM MgCl2, 120 mM NaCl, 30 mM KCl); Leishmania amazonensis [de Almeida-Amaral 2008]
- 0.0103 µmol/min/mg (ATPase activity in plasma membranes in the presence of 1 mM ouabain, hydrolysis of ATP, control); Leishmania amazonensis [de Almeida-Amaral 2008]
- 0.01316 µmol/min/mg (Y895C mutant, 37ºC); Ovis aries [Becker 2004]
- 0.0133 µmol/min/mg (Y895F mutant, 37ºC); Ovis aries [Becker 2004]
- 0.0266 µmol/min/mg (crude enzyme from membrane vesicles, at pH 7.6, temperature not specified in the publication); Aphanothece halophytica [Soontharapirakkul 2010]
- 0.0272 µmol/min/mg (ATPase activity in plasma membranes in the presence of 1 mM ouabain, hydrolysis of ATP, 10 mM MgCl2); Leishmania amazonensis [de Almeida-Amaral 2008]
- 0.0286 µmol/min/mg (ATPase activity in plasma membranes in the presence of 1 mM ouabain, hydrolysis of ATP, 10 mM MgCl2, 120 mM NaCl, 30 mM KCl); Leishmania amazonensis [de Almeida-Amaral 2008]
- 0.0294 µmol/min/mg (ATPase activity in plasma membranes in the presence of 1 mM ouabain, hydrolysis of ATP, 10 mM MgCl2, 120 mM NaCl); Leishmania amazonensis [de Almeida-Amaral 2008]
- 0.088 µmol/min/mg; Caloramator fervidus [Höner zu Bentrup 1997]
- 0.4667 µmol/min/mg (after 17.5fold purification, at pH 7.6, temperature not specified in the publication); Aphanothece halophytica [Soontharapirakkul 2010]
- 16 µmol/min/mg; Acetobacterium woodii [Reidlinger 1994]
- 20.7 µmol/min/mg; Ilyobacter tartaricus [Neumann 1998]
- 3-4 µmol/min/mg; Propionigenium modestum [Dmitriev 1993]
- 4.73 µmol/min/mg; Enterococcus hirae [Kakinuma 1994]

Function:
- Cer acts as a potent physiological modulator of the Na+-ATPase, participating in a regulatory network in kidney cells and counteracting the stimulatory effect of PKA via PKCzeta; Sus scrofa [Cabral 2010]
- increase in sodium reabsorption on the proximal tubule in essential hypertension. Na+-ATPase activity is enhanced in14-week-old but not in 6-week-old spontaneously hypertensive rats. correlation between AT1 receptor activation in spontaneously hypertensive rats and increased ouabaininsensitive Na+-ATPase activity. Ang II interacts with different receptors in spontaneously hypertensive rats and WKY wild-type rats. The AT1 receptor is responsible for activation in spontaneously hypertensive rats. Role of the AT2 receptor in counteracting the AT1 receptor to achieve hydroelectrolytic balance in normotensive rats; Rattus norvegicus [Queiroz-Madeira 2010]
- inosine-induced inhibition of Na+-ATPase activity could be involved in the increased renal sodium excretion during short periods of ischemia; Sus scrofa [Assaife-Lopes 2009]
- malfunction (deletion of ENA1 has no effect on the tolerance to potassium and rubidium. Mutant cells are unable to grow on media containing higher concentrations of sodium and lithium cations); [Candida] glabrata [Krauke 2011]
- metabolism (important regulatory role of Ang-(1-7) in the action of angiotensin II on the Na+-ATPase activity of proximal tubule cells by activation of MAS receptor. The MAS receptor plays an important role as a regulator of the effects mediated by AT1 receptor on proximal tubule sodium reabsorption and renal sodium excretion, overview); Sus scrofa [Lara 2010]
- physiological function (Na+ATPase is involved in Candida glabrata tolerance to high concentrations of Na+ and Li+); [Candida] glabrata [Krauke 2011]
- physiological function (cardiomyocyte ATP1A2 is a target of anoxia-reoxygenation injury); Rattus norvegicus [Hu 2018]
- physiological function (isoform KPA1 plays an important role in alkali and cold stress tolerance); Neopyropia yezoensis [Uji 2012]
- physiological function (isoform KPA2 plays an important role in alkali and cold stress tolerance); Neopyropia yezoensis [Uji 2012]
- physiological function (the Na+-ATPase is involved in Na+ reabsorption in the kidney. Ouabain-insensitive Na+-ATPase is considered the fine tuner of cytosolic Na+, the selective key roles of ceramide under Na+-induced osmotic stress); Sus scrofa [Cabral 2010]
- physiological function (the enzyme functions as an electrogenic Na+ pump which transports only Na+ upon hydrolysis of ATP. Na+- and ATP-dependent H+ efflux from proteoliposomes, is driven by the electric potential generated by Na+-stimulated ATPase); Aphanothece halophytica [Soontharapirakkul 2010]
- physiological function (the sodium pump alpha1 subunit potentially mediates various antiglioblastoma signaling pathways and affects the sensitivity of glioblastoma cells to drugs); Homo sapiens [Lan 2018]

Expression:
- down-regulated (isoform KPA2 transcript is down-regulated (0.2fold) in gametophytes during exposure to alkali stress (pH 9.5)); Neopyropia yezoensis [Uji 2012]
- down-regulated (subunit ATP1A2 expression is downregulated upon anoxia-reoxygenation injury); Rattus norvegicus [Hu 2018]
- up-regulated (Na+-ATPase activity increases more than 2fold in the adult progeny of rats that are undernourished during lactation. Its physiological activation by angiotensin II is completely abolished); Rattus norvegicus [Luzardo 2011]
- up-regulated (cells grown at 2 M NaCl show higher enzyme activity than those grown at 0.5 M NaCl. ATPase activity in is slightly increased upon increasing the pH from 5.0 to 7.6); Aphanothece halophytica [Soontharapirakkul 2010]
- up-regulated (enzyme expression is induced as response to salt stress in the rim101 mutant which is sensitive to both alkaline pH and salt stress); Saccharomyces cerevisiae [Marques 2015]
- up-regulated (expression of the sodium pump alpha1 subunit in glioblastoma tissues is generally higher than that in normal tissues); Homo sapiens [Lan 2018]
- up-regulated (isoforms KPA1 transcript is up-regulated 2.3fold in gametophytes during exposure to alkali stress (pH 9.5). Transcription of isoform KPA1 in gametophytes is also induced by cold stress (15°C, 3.3fold increase of expression)); Neopyropia yezoensis [Uji 2012]
- up-regulated (the Ena1 Na+-ATPase gene is highly upregulated by an increased osmotic pressure or sodium concentration (25fold increase of expression during the first 60 min of exposure to 1000 mM NaCl and then expression partly drops (12fold higher expression after 90 min))); [Candida] glabrata [Krauke 2011]
- up-regulated (transcription of isoform KPA2 in gametophytes is also induced by cold stress (15°C, 3.6fold increase of expression)); Neopyropia yezoensis [Uji 2012]

Localisation:
- sub-pellicular region; Trypanosoma brucei [Stiles 2003]
- basolateral plasma membrane; Sus scrofa [Gomes 2008, de Souza 2008]
- flagellar pocket; Trypanosoma brucei [Stiles 2003]
- flagellum; Trypanosoma brucei [Stiles 2003]
- membrane; Drosophila melanogaster, Mus musculus, Homo sapiens, Lithobates catesbeianus, Hydra sp., Sus scrofa, Rattus norvegicus, Plasmodium falciparum [Stein 2002, Fujii 2007, Assaife-Lopes 2009, Lara 2010, Cabral 2010, De Souza 2010, Queiroz-Madeira 2010, Vives 2010, Libano-Soares 2011, Luzardo 2011, Rosling 2018]
- membrane (proteoliposome); Aphanothece halophytica [Soontharapirakkul 2010]
- membrane (sequence contains ten membrane-spanning segments); Exiguobacterium aurantiacum [Suzuki 2005]
- membrane (transmembrane protein); Homo sapiens, Rattus norvegicus [Lan 2018, Omotayo 2014]
- mitochondrion; Trypanosoma brucei [Stiles 2003]
- plasma membrane; Enterococcus hirae, Tetraselmis viridis, Ilyobacter tartaricus, Trypanosoma cruzi, Leishmania amazonensis, Aphanothece halophytica, Cavia porcellus, Saccharomyces cerevisiae [Murata 1997, Kakinuma 1999, Popova 1998, Neumann 1998, Iizumi 2006, de Almeida-Amaral 2008, Wiangnon 2007, Rocafull 2011, Benito 1997]

Source tissue:
- cardiomyocyte; Rattus norvegicus [Hu 2018]
- cerebrum; Rattus norvegicus [Omotayo 2014]
- endothelial cell (HUAEC cell, human umbilical cord endothelial cell); Homo sapiens [Eva 2006]
- enterocyte; Cavia porcellus [Rocafull 2011]
- epimastigote; Trypanosoma cruzi [Stiles 2003, Saraiva 2009]
- epithelial cell; Cavia porcellus [Rocafull 2011]
- gametophyte; Neopyropia yezoensis [Uji 2012]
- gametophyte (isoform KPA2 is expressed specifically in gametophytes); Neopyropia yezoensis [Uji 2012]
- glioblastoma cell; Homo sapiens [Lan 2018]
- kidney; Canis lupus familiaris, Sus scrofa, Rattus norvegicus [Fujii 2007, Gomes 2008, de Souza 2008, Assaife-Lopes 2009, Lara 2010, Cabral 2010, De Souza 2010, Vives 2010, Diniz 2012]
- kidney (cortex); Rattus norvegicus [Queiroz-Madeira 2010]
- LLC-PK1 cell (a proximal tubule cell line); Sus scrofa [Vives 2010]
- LLC-PK1 cell (in the membrane of porcine LLC-PK1 cells stably expressing rabbit gastric H+,K+-ATPase, [(dihydroindenyl)oxy]acetic acid inhibits activities of endogenous Na+,K+-ATPase); Sus scrofa [Fujii 2007]
- myocardium; Rattus norvegicus [Hu 2018]
- promastigote; Leishmania donovani [Stiles 2003]
- renal proximal tubule; Sus scrofa, Rattus norvegicus [Libano-Soares 2011, Luzardo 2011]
- renal tubule (basolateral membranes from the outer cortex); Sus scrofa [De Souza 2010]
- renal tubule (basolateral membranes of kidney proximal tubule cells); Sus scrofa, Rattus norvegicus [Assaife-Lopes 2009, Lara 2010, Cabral 2010, Queiroz-Madeira 2010, Vives 2010]
- sporophyte; Neopyropia yezoensis [Uji 2012]
- sporophyte (isoform KPA1 is expressed preferentially in sporophytes); Neopyropia yezoensis [Uji 2012]
- trypomastigote; Trypanosoma brucei [Stiles 2003]

Post-translational modification:
- phosphoprotein; Neopyropia yezoensis, Rattus norvegicus, Homo sapiens, Saccharomyces cerevisiae, Plasmodium falciparum [Uji 2012, Hu 2018, Lan 2018, Marques 2015, Rosling 2018]
- phosphoprotein (Na+-ATPase is inhibited by reversible phosphorylation through protein kinase A and protein kinase Czeta); Sus scrofa [Cabral 2010]
- phosphoprotein (phosphorylation of the enzyme increases from pH 5.0 up to 8.5); Saccharomyces cerevisiae [Benito 1997]

Variants:
- D893A (mutant with no significant Na+/K+ ATPase activity); Ovis aries [Becker 2004]
- D893E (mutant with no significant Na+/K+ ATPase activity); Ovis aries [Becker 2004]
- D893R (mutant with no significant Na+/K+ ATPase activity); Ovis aries [Becker 2004]
- E139D (the E139D mutant of the NtpK subunit loses tolerance to sodium but not to lithium at pH 10. The mutant enzyme retains relatively high specific activity and affinity for the lithium ion compared to the sodium ion. Vmax values of the mutant enzyme are reduced to approximately 34% of that of the wild type enzyme); Enterococcus hirae [Kawano-Kawada 2011]
- G896I (mutant with no significant Na+/K+ ATPase activity); Ovis aries [Becker 2004]
- G896R (mutant with no significant Na+/K+ ATPase activity); Ovis aries [Becker 2004]
- S894D (mutant with similar Na+/K+ ATPase activity as the wild-type enzyme); Ovis aries [Becker 2004]
- S894I (mutant with similar Na+/K+ ATPase activity as the wild-type enzyme); Ovis aries [Becker 2004]
- T418N (the mutant shows a lower level of inhibition by cipargamin compared to the wild type enzyme); Plasmodium falciparum [Rosling 2018]
- T418N/P990R (the mutant shows a lower level of inhibition by cipargamin compared to the wild type enzyme); Plasmodium falciparum [Rosling 2018]
- Y895C (mutant with similar Na+/K+ ATPase activity as the wild-type enzyme); Ovis aries [Becker 2004]
- Y895F (mutant with similar Na+/K+ ATPase activity as the wild-type enzyme); Ovis aries [Becker 2004]
- Y895W (mutant with significantly reduced Na+/K+ ATPase activity); Ovis aries [Becker 2004]

Subunits:
- x * 120000, SDS-PAGE; Saccharomyces cerevisiae [Benito 1997]
- x * 150000, GFP-tagged enzyme, SDS-PAGE; Saccharomyces cerevisiae [Marques 2015]
- x * 56000 + x * 52000 + x * 35000 + x * 25000 + x * 22000 + x * 16500 + x * 6500, SDS-PAGE; Aphanothece halophytica [Soontharapirakkul 2010]
- x * 96664, calculated, x * 100000, SDS-PAGE; Exiguobacterium aurantiacum [Suzuki 2005]
- heterodimer (1 * 90000 + 1 * 50000, SDS-PAGE); Cavia porcellus [Rocafull 2011]
- hexamer (1 * 57000 + 1 * 52000 + 1 * 35000 + 1 * 19000 + 1 * 15000 + 1 * 4800, SDS-PAGE); Acetobacterium woodii [Reidlinger 1994]
- hexamer (1 * 66000 + 1 * 61000 + 1 * 51000 + 1 * 37000 + 1 * 26000 + 1 * 17000, SDS-PAGE); Caloramator fervidus [Höner zu Bentrup 1997]
- nonamer; Enterococcus hirae [Kakinuma 1999]
- oligomer (1 * 56000 + 1 * 52000 + 1 * 35000 + 1 * 16500 + 1 * 6500, SDS-PAGE); Ilyobacter tartaricus [Neumann 1998]
- oligomer (1 * 69000 + 1 * 52000 + 1 * 38000 + 1 * 27000 + 1 * 24000 + 1 * 15000 + 1 * 14000 + 1 * 8000, SDS-PAGE); Enterococcus hirae [Murata 1997]
- oligomer (3 * 65000 + 3 * 56000 + 1 * 29000); Enterococcus hirae [Kakinuma 1999]
- oligomer (3 * 69000 + 3 * 52000 + 1 * 29000, SDS-PAGE); Enterococcus hirae [Kakinuma 1994]
- oligomer (8 subunits); Propionigenium modestum [Kluge 1992]

Molecular weight:
- 100000 Da (x * 96664, calculated, x * 100000, SDS-PAGE); Exiguobacterium aurantiacum [Suzuki 2005]
- 113000 Da (calculated from amino acid sequence); Cavia porcellus [Rocafull 2011]
- 115500 Da (+AHw-predicted from cDNA sequence, 1047 amino acids+AHwAfA-); Leishmania donovani [Stiles 2003]
- 119700 Da (calculation from sequence of cDNA); Ustilago maydis [Benito 2004]
- 120000 Da (calculated molecular mass, determined by SDS-PAGE and Western-blotting); Trypanosoma cruzi [Iizumi 2006]
- 123000 Da (calculation from sequence of cDNA); Millerozyma farinosa [Benito 2004]
- 123500 Da (calculation from sequence of cDNA); Ustilago maydis [Benito 2004]
- 14000 Da (1 * 69000 + 1 * 52000 + 1 * 38000 + 1 * 27000 + 1 * 24000 + 1 * 15000 + 1 * 14000 + 1 * 8000, SDS-PAGE); Enterococcus hirae [Murata 1997]
- 15000 Da (1 * 57000 + 1 * 52000 + 1 * 35000 + 1 * 19000 + 1 * 15000 + 1 * 4800, SDS-PAGE); Acetobacterium woodii [Reidlinger 1994]
- 15000 Da (1 * 69000 + 1 * 52000 + 1 * 38000 + 1 * 27000 + 1 * 24000 + 1 * 15000 + 1 * 14000 + 1 * 8000, SDS-PAGE); Enterococcus hirae [Murata 1997]
- 150000 Da (Western blot); Trypanosoma brucei [Stiles 2003]
- 16500 Da (1 * 56000 + 1 * 52000 + 1 * 35000 + 1 * 16500 + 1 * 6500, SDS-PAGE); Ilyobacter tartaricus [Neumann 1998]
- 16500 Da (x * 56000 + x * 52000 + x * 35000 + x * 25000 + x * 22000 + x * 16500 + x * 6500, SDS-PAGE); Aphanothece halophytica [Soontharapirakkul 2010]
- 17000 Da (1 * 66000 + 1 * 61000 + 1 * 51000 + 1 * 37000 + 1 * 26000 + 1 * 17000, SDS-PAGE); Caloramator fervidus [Höner zu Bentrup 1997]
- 19000 Da (1 * 57000 + 1 * 52000 + 1 * 35000 + 1 * 19000 + 1 * 15000 + 1 * 4800, SDS-PAGE); Acetobacterium woodii [Reidlinger 1994]
- 22000 Da (x * 56000 + x * 52000 + x * 35000 + x * 25000 + x * 22000 + x * 16500 + x * 6500, SDS-PAGE); Aphanothece halophytica [Soontharapirakkul 2010]
- 24000 Da (1 * 69000 + 1 * 52000 + 1 * 38000 + 1 * 27000 + 1 * 24000 + 1 * 15000 + 1 * 14000 + 1 * 8000, SDS-PAGE); Enterococcus hirae [Murata 1997]
- 25000 Da (x * 56000 + x * 52000 + x * 35000 + x * 25000 + x * 22000 + x * 16500 + x * 6500, SDS-PAGE); Aphanothece halophytica [Soontharapirakkul 2010]
- 26000 Da (1 * 66000 + 1 * 61000 + 1 * 51000 + 1 * 37000 + 1 * 26000 + 1 * 17000, SDS-PAGE); Caloramator fervidus [Höner zu Bentrup 1997]
- 27000 Da (1 * 69000 + 1 * 52000 + 1 * 38000 + 1 * 27000 + 1 * 24000 + 1 * 15000 + 1 * 14000 + 1 * 8000, SDS-PAGE); Enterococcus hirae [Murata 1997]
- 29000 Da (3 * 65000 + 3 * 56000 + 1 * 29000); Enterococcus hirae [Kakinuma 1999]
- 29000 Da (3 * 69000 + 3 * 52000 + 1 * 29000, SDS-PAGE); Enterococcus hirae [Kakinuma 1994]
- 35000 Da (1 * 56000 + 1 * 52000 + 1 * 35000 + 1 * 16500 + 1 * 6500, SDS-PAGE); Ilyobacter tartaricus [Neumann 1998]
- 35000 Da (1 * 57000 + 1 * 52000 + 1 * 35000 + 1 * 19000 + 1 * 15000 + 1 * 4800, SDS-PAGE); Acetobacterium woodii [Reidlinger 1994]
- 35000 Da (x * 56000 + x * 52000 + x * 35000 + x * 25000 + x * 22000 + x * 16500 + x * 6500, SDS-PAGE); Aphanothece halophytica [Soontharapirakkul 2010]
- 37000 Da (1 * 66000 + 1 * 61000 + 1 * 51000 + 1 * 37000 + 1 * 26000 + 1 * 17000, SDS-PAGE); Caloramator fervidus [Höner zu Bentrup 1997]
- 38000 Da (1 * 69000 + 1 * 52000 + 1 * 38000 + 1 * 27000 + 1 * 24000 + 1 * 15000 + 1 * 14000 + 1 * 8000, SDS-PAGE); Enterococcus hirae [Murata 1997]
- 400000 Da; Enterococcus hirae [Kakinuma 1999]
- 400000 Da (PAGE); Methanothermobacter thermautotrophicus [Smigan 1995]
- 400000 Da (gel filtration); Enterococcus hirae [Kakinuma 1994]
- 50000 Da (1 * 90000 + 1 * 50000, SDS-PAGE); Cavia porcellus [Rocafull 2011]
- 51000 Da (1 * 66000 + 1 * 61000 + 1 * 51000 + 1 * 37000 + 1 * 26000 + 1 * 17000, SDS-PAGE); Caloramator fervidus [Höner zu Bentrup 1997]
- 52000 Da (1 * 56000 + 1 * 52000 + 1 * 35000 + 1 * 16500 + 1 * 6500, SDS-PAGE); Ilyobacter tartaricus [Neumann 1998]
- 52000 Da (1 * 57000 + 1 * 52000 + 1 * 35000 + 1 * 19000 + 1 * 15000 + 1 * 4800, SDS-PAGE); Acetobacterium woodii [Reidlinger 1994]
- 52000 Da (1 * 69000 + 1 * 52000 + 1 * 38000 + 1 * 27000 + 1 * 24000 + 1 * 15000 + 1 * 14000 + 1 * 8000, SDS-PAGE); Enterococcus hirae [Murata 1997]
- 52000 Da (3 * 69000 + 3 * 52000 + 1 * 29000, SDS-PAGE); Enterococcus hirae [Kakinuma 1994]
- 52000 Da (x * 56000 + x * 52000 + x * 35000 + x * 25000 + x * 22000 + x * 16500 + x * 6500, SDS-PAGE); Aphanothece halophytica [Soontharapirakkul 2010]
- 56000 Da (1 * 56000 + 1 * 52000 + 1 * 35000 + 1 * 16500 + 1 * 6500, SDS-PAGE); Ilyobacter tartaricus [Neumann 1998]
- 56000 Da (3 * 65000 + 3 * 56000 + 1 * 29000); Enterococcus hirae [Kakinuma 1999]
- 56000 Da (x * 56000 + x * 52000 + x * 35000 + x * 25000 + x * 22000 + x * 16500 + x * 6500, SDS-PAGE); Aphanothece halophytica [Soontharapirakkul 2010]
- 57000 Da (1 * 57000 + 1 * 52000 + 1 * 35000 + 1 * 19000 + 1 * 15000 + 1 * 4800, SDS-PAGE); Acetobacterium woodii [Reidlinger 1994]
- 61000 Da (1 * 66000 + 1 * 61000 + 1 * 51000 + 1 * 37000 + 1 * 26000 + 1 * 17000, SDS-PAGE); Caloramator fervidus [Höner zu Bentrup 1997]
- 6500 Da (1 * 56000 + 1 * 52000 + 1 * 35000 + 1 * 16500 + 1 * 6500, SDS-PAGE); Ilyobacter tartaricus [Neumann 1998]
- 6500 Da (x * 56000 + x * 52000 + x * 35000 + x * 25000 + x * 22000 + x * 16500 + x * 6500, SDS-PAGE); Aphanothece halophytica [Soontharapirakkul 2010]
- 65000 Da (3 * 65000 + 3 * 56000 + 1 * 29000); Enterococcus hirae [Kakinuma 1999]
- 66000 Da (1 * 66000 + 1 * 61000 + 1 * 51000 + 1 * 37000 + 1 * 26000 + 1 * 17000, SDS-PAGE); Caloramator fervidus [Höner zu Bentrup 1997]
- 69000 Da (1 * 69000 + 1 * 52000 + 1 * 38000 + 1 * 27000 + 1 * 24000 + 1 * 15000 + 1 * 14000 + 1 * 8000, SDS-PAGE); Enterococcus hirae [Murata 1997]
- 69000 Da (3 * 69000 + 3 * 52000 + 1 * 29000, SDS-PAGE); Enterococcus hirae [Kakinuma 1994]
- 8000 Da (1 * 69000 + 1 * 52000 + 1 * 38000 + 1 * 27000 + 1 * 24000 + 1 * 15000 + 1 * 14000 + 1 * 8000, SDS-PAGE); Enterococcus hirae [Murata 1997]
- 90000 Da (1 * 90000 + 1 * 50000, SDS-PAGE); Cavia porcellus [Rocafull 2011]
- 96664 Da (x * 96664, calculated, x * 100000, SDS-PAGE); Exiguobacterium aurantiacum [Suzuki 2005]

References:
[Murata 1997] Murata, T.; Takase, K.; Yamato, I.; Igarashi, K.; Kakinuma, Y. Purification and reconstitution of Na+-translocating vacuolar ATPase from Enterococcus hirae (1997), J. Biol. Chem., 272, 24885-24890.
[Kluge 1992] Kluge, C.; Dimroth, P. Studies on Na+ and H+ translocation through the F0 part of the Na+-translocating F1F0 ATPase from Propionibacterium modestum: discovery of a membrane potential dependent step (1992), Biochemistry, 31, 12665-12672.
[Kakinuma 1999] Kakinuma, Y.; Yamato, I.; Murata, T. Structure and function of vacuolar Na+-translocating ATPase in Enterococcus hirae (1999), J. Bioenerg. Biomembr., 31, 7-14.
[Kakinuma 1994] Kakinuma, Y.; Igarashi, K. Purification and characterization of the catalytic moiety of vacuolar-type Na+-ATPase from Enterococcus hirae (1994), J. Biochem., 116, 1302-1308.
[Reidlinger 1994] Reidlinger, J.; Muller, V. Purification of ATP synthase from Acetobacterium woodii and identification as a Na+-translocating F1F0-type enzyme (1994), Eur. J. Biochem., 223, 275-283.
[Dmitriev 1993] Dmitriev, O.; Deckers-Hebestreit, G.; Altendorf, K. ATP synthesis energized by deltapNa und deltaphi in proteoliposomes containing the F0F1-ATPase from Propionigenium modestum (1993), J. Biol. Chem., 268, 14776-14780.
[Smigan 1995] Smigan, P.; Majernik, A.; Polak, P.; Hapala, I.; Greksak, M. The presence of H+ and Na+-translocating ATPases in Methanobacterium thermoautotrophicum and their possible function under alkaline conditions (1995), FEBS Lett., 371, 119-122.
[Höner zu Bentrup 1997] Höner zu Bentrup, K.; Ubbink-Kok, T.; Lolkema, J.S.; Konings, W.N. An Na+-pumping V1V0-ATPase complex in the thermophilic bacterium Clostridium fervidus (1997), J. Bacteriol., 179, 1274-1279.
[Popova 1998] Popova, L.; Balnokin, Y.; Dietz, K.J.; Gimmler, H. Na+-ATPase from the plasma membrane of the marine alga Tetraselmis (Platymonas) viridis forms a phosphorylated intermediate (1998), FEBS Lett., 426, 161-164.
[Neumann 1998] Neumann, S.; Matthey, U.; Kaim, G.; Dimroth, P. Purification and properties of the F1F0 ATPase of Ilyobacter tartaricus, a sodium ion pump (1998), J. Bacteriol., 180, 3312-3316.
[Stiles 2003] Stiles, J.K.; Kucerova, Z.; Sarfo, B.; Meade, C.A.; Thompson, W.; Shah, P.; Xue, L.; Meade, J.C. Identification of surface-membrane P-type ATPases resembling fungal K+- and Na+-ATPases, in Trypanosoma brucei, Trypanosoma cruzi and Leishmania donovani (2003), Ann. Trop. Med. Parasitol., 97, 351-366.
[Benito 2004] Benito, B.; Garciadeblas, B.; Schreier, P.; Rodriguez-Navarro, A. Novel P-type ATPases mediate high-affinity potassium or sodium uptake in fungi (2004), Eukaryot. Cell, 3, 359-368.
[Becker 2004] Becker, S.; Schneider, H.; Schneider-Bovis, G. The highly conserved extracellular peptide, DSYG(893-896), is a critical structure for sodium pump function (2004), Eur. J. Biochem., 271, 3821-3831.
[Stein 2002] Stein, W.D. Cell volume homeostasis: ionic and nonionic mechanisms. The sodium pump in the emergence of animal cells (2002), Int. Rev. Cytol., 215, 231-258.
[Suzuki 2005] Suzuki, Y.; Ueno, S.; Ohnuma, R.; Koyama, N. Cloning, sequencing and functional expression in Escherichia coli of the gene for a P-type Na(+)-ATPase of a facultatively anaerobic alkaliphile, Exiguobacterium aurantiacum (2005), Biochim. Biophys. Acta, 1727, 162-168.
[Eva 2006] Eva, A.; Kirch, U.; Scheiner-Bobis, G. Signaling pathways involving the sodium pump stimulate NO production in endothelial cells (2006), Biochim. Biophys. Acta, 1758, 1809-1814.
[Iizumi 2006] Iizumi, K.; Mikami, Y.; Hashimoto, M.; Nara, T.; Hara, Y.; Aoki, T. Molecular cloning and characterization of ouabain-insensitive Na+-ATPase in the parasitic protist, Trypanosoma cruzi (2006), Biochim. Biophys. Acta, 1758, 738-746.
[Fujii 2007] Fujii, T.; Ohira, Y.; Itomi, Y.; Takahashi, Y.; Asano, S.; Morii, M.; Takeguchi, N.; Sakai, H. Inhibition of P-type ATPases by [(dihydroindenyl)oxy]acetic acid (DIOA), a K+ -Cl- cotransporter inhibitor (2007), Eur. J. Pharmacol., 560, 123-126.
[de Almeida-Amaral 2008] de Almeida-Amaral, E.E.; Caruso-Neves, C.; Pires, V.M.; Meyer-Fernandes, J.R. Leishmania amazonensis: characterization of an ouabain-insensitive Na+-ATPase activity (2008), Exp. Parasitol., 118, 165-171.
[Wiangnon 2007] Wiangnon, K.; Raksajit, W.; Incharoensakdi, A. Presence of a Na+-stimulated P-type ATPase in the plasma membrane of the alkaliphilic halotolerant cyanobacterium Aphanothece halophytica (2007), FEMS Microbiol. Lett., 270, 139-145.
[Saraiva 2009] Saraiva, V.B.; Wengert, M.; Gomes-Quintana, E.; Heise, N.; Caruso-Neves, C. Na(+)-ATPase and protein kinase C are targets to 1-O-hexadecylphosphocoline (miltefosine) in Trypanosoma cruzi (2009), Arch. Biochem. Biophys., 481, 65-71.
[Gomes 2008] Gomes, C.P.; Leao-Ferreira, L.R.; Pinheiro, A.A.; Gomes-Quintana, E.; Wengert, M.; Lopes, A.G.; Caruso-Neves, C. Crosstalk between the signaling pathways triggered by angiotensin II and adenosine in the renal proximal tubules: implications for modulation of Na(+)-ATPase activity (2008), Peptides, 29, 2033-2038.
[de Souza 2008] de Souza, A.M.; Lara, L.d.a..S.; Previato, J.O.; Lopes, A.G.; Caruso-Neves, C.; da Silva, B.P.; Parente, J.P. Modulation of sodium pumps by steroidal saponins (2008), Z. Naturforsch. C, 59, 432-436.
[Assaife-Lopes 2009] Assaife-Lopes, N.; Wengert, M.; de Sa Pinheiro, A.A.; Leao-Ferreira, L.R.; Caruso-Neves, C. Inhibition of renal Na+-ATPase activity by inosine is mediated by A1 receptor-induced inhibition of the cAMP signaling pathway (2009), Arch. Biochem. Biophys., 489, 76-81.
[Lara 2010] Lara, L.S.; Vives, D.; Correa, J.S.; Cardozo, F.P.; Marques-Fernades, M.F.; Lopes, A.G.; Caruso-Neves, C. PKA-mediated effect of MAS receptor in counteracting angiotensin II-stimulated renal Na+-ATPase (2010), Arch. Biochem. Biophys., 496, 117-122.
[Cabral 2010] Cabral, L.M.; Wengert, M.; Almeida, F.G.; Caruso-Neves, C.; Vieyra, A.; Einicker-Lamas, M. Ceramide-activated protein kinases A and C zeta inhibit kidney proximal tubule cell Na+-ATPase (2010), Arch. Biochem. Biophys., 498, 57-61.
[De Souza 2010] De Souza, A.M.; de Carvalho, T.L.; Lara, L.d.a..S.; Gomes-Quintana, E.; Lopes, A.G.; Caruso-Neves, C. The stimulatory effect of angiotensin II on Na+-ATPase activity involves sequential activation of phospholipases and sustained PKC activity (2010), Biochim. Biophys. Acta, 1798, 354-359.
[Queiroz-Madeira 2010] Queiroz-Madeira, E.P.; Lara, L.S.; Wengert, M.; Landgraf, S.S.; Libano-Soares, J.D.; Zapata-Sudo, G.; Sudo, R.T.; Takiya, C.M.; Gomes-Quintana, E.; Lopes, A.G.; Caruso-Neves, C. Na+-ATPase in spontaneous hypertensive rats: possible AT1 receptor target in the development of hypertension (2010), Biochim. Biophys. Acta, 1798, 360-366.
[Vives 2010] Vives, D.; Farage, S.; Motta, R.; Lopes, A.G.; Caruso-Neves, C. Atrial natriuretic peptides and urodilatin modulate proximal tubule Na+-ATPase activity through activation of the NPR-A/cGMP/PKG pathway (2010), Peptides, 31, 903-908.
[Libano-Soares 2011] Libano-Soares, J.D.; Landgraf, S.S.; Gomes-Quintana, E.; Lopes, A.G.; Caruso-Neves, C. Prostaglandin E2 modulates proximal tubule Na+-ATPase activity: cooperative effect between protein kinase A and protein kinase C (2011), Arch. Biochem. Biophys., 507, 281-286.
[Rocafull 2011] Rocafull, M.A.; Romero, F.J.; Thomas, L.E.; del Castillo, J.R. Isolation and cloning of the K+-independent, ouabain-insensitive Na+-ATPase (2011), Biochim. Biophys. Acta, 1808, 1684-1700.
[Soontharapirakkul 2010] Soontharapirakkul, K.; Incharoensakdi, A. Na+-stimulated ATPase of alkaliphilic halotolerant cyanobacterium Aphanothece halophytica translocates Na+ into proteoliposomes via Na+ uniport mechanism (2010), BMC Biochem., 11, 30.
[Diniz 2012] Diniz, L.R.; Portella, V.G.; Cardoso, F.M.; Sousa, A.M.; Caruso-Neves, C.; Cassali, G.D.; Reis, A.M.; Brandao, M.G.; Vieira, M.A. The effect of saponins from Ampelozizyphus amazonicus Ducke on the renal Na+ pumps activities and urinary excretion of natriuretic peptides (2012), BMC Complement. Altern. Med., 12, 40.
[Krauke 2011] Krauke, Y.; Sychrova, H. Cnh1 Na+ /H+ antiporter and Ena1 Na+-ATPase play different roles in cation homeostasis and cell physiology of Candida glabrata (2011), FEMS Yeast Res., 11, 29-41.
[Kawano-Kawada 2011] Kawano-Kawada, M.; Takahashi, H.; Igarashi, K.; Murata, T.; Yamato, I.; Homma, M.; Kakinuma, Y. Significance of the glutamate-139 residue of the V-type Na+-ATPase NtpK subunit in catalytic turnover linked with salt tolerance of Enterococcus hirae (2011), J. Bacteriol., 193, 3657-3661.
[Uji 2012] Uji, T.; Hirata, R.; Mikami, K.; Mizuta, H.; Saga, N. Molecular characterization and expression analysis of sodium pump genes in the marine red alga Porphyra yezoensis (2012), Mol. Biol. Rep., 39, 7973-7980.
[Luzardo 2011] Luzardo, R.; Silva, P.A.; Einicker-Lamas, M.; Ortiz-Costa, S.; do Carmo, M.d.a..G.; Vieira-Filho, L.D.; Paixao, A.D.; Lara, L.S.; Vieyra, A. Metabolic programming during lactation stimulates renal Na+ transport in the adult offspring due to an early impact on local angiotensin II pathways (2011), PLoS ONE, 6, e21232.
[Benito 1997] Benito, B.; Quintero, F.; Rodriguez-Navarro, A. Overexpression of the sodium ATPase of Saccharomyces cerevisiae Conditions for phosphorylation from ATP and Pi (1997), Biochim. Biophys. Acta, 1328, 214-226 .
[Hu 2018] Hu, Y.; Wang, Z.; Ge, N.; Huang, T.; Zhang, M.; Wang, H. Sodium pump alpha-2 subunit (ATP1A2) alleviates cardiomyocyte anoxia-reoxygenation injury via inhibition of endoplasmic reticulum stress-related apoptosis (2018), Can. J. Physiol. Pharmacol., 96, 515-520 .
[Lan 2018] Lan, Y.L.; Yu, Z.L.; Lou, J.C.; Ma, X.C.; Zhang, B. Update on the effects of the sodium pump alpha1 subunit on human glioblastoma from the laboratory to the clinic (2018), Expert Opin. Investig. Drugs, 27, 753-763 .
[Marques 2015] Marques, M.C.; Zamarbide-Fores, S.; Pedelini, L.; Llopis-Torregrosa, V.; Yenush, L. A functional Rim101 complex is required for proper accumulation of the Ena1 Na+-ATPase protein in response to salt stress in Saccharomyces cerevisiae (2015), FEMS Yeast Res., 15, fov017 .
[Rosling 2018] Rosling, J.E.O.; Ridgway, M.C.; Summers, R.L.; Kirk, K.; Lehane, A.M. Biochemical characterization and chemical inhibition of PfATP4-associated Na+-ATPase activity in Plasmodium falciparum membranes (2018), J. Biol. Chem., 293, 13327-13337 .
[Omotayo 2014] Omotayo, T.I; Akinyemi, G.S.; Omololu, P.A.; Ajayi, B.O.; Akindahunsi, A.A.; Rocha, J.B.; Kade, I.J. Possible involvement of membrane lipids peroxidation and oxidation of catalytically essential thiols of the cerebral transmembrane sodium pump as component mechanisms of iron-mediated oxidative stress-linked dysfunction of the pump's activity (2014), Redox Biol., 4, 234-241 .